Organism: Homo sapiens

Regulation collected from pathway and interaction resources:
1. ATM (Serine-protein kinase ATM) acts on [this gene product] [SPIKE; PMID 17525332]
2. Binding partners, no direction known: RB1 [HPRD, SPIKE; PMID 11094070, 16189514]; SNAPC1 [HINT, HPRD, HuRI, IntAct, SPIKE; PMID 11056176, 33961781, 36369505, 36424526, 37165065, 9003788, 32296183, 16189514]

Intercellular roles and location: intracellular

Target: SNAPC3
Identifier: Q92966
Protein name: snRNA-activating protein complex subunit 3